Pathway figure: Associations between stroke and vascular dementia combing Mendelian randomization with network pharmacology
Paper: Associations between stroke and vascular dementia combing Mendelian randomization with network pharmacology. Haixu Chen, et al. Medicine (Baltimore). 2025 Feb 21;104(8). PMC11856986, F6
Possible Homo sapiens genes, matched automatically to the figure's text: EGFR, STAT3, PIK3CA, PTEN, BAD, HGF, SHE, GRB2, TGFA, BRAF, BAX, AXL

Caption: EGFR/PI3K/AKT signaling pathway
